Organism: Bacillus cereus (strain ZK / E33L)

Member: Cyclic pyranopterin monophosphate synthase, gene moaC (BCE33L4473), UniProt Q632W7, EC 4.6.1.17
  (8S)-3',8-cyclo-7,8-dihydroguanosine 5'-triphosphate = cyclic pyranopterin phosphate + diphosphate [RHEA:49580]
  Evidence for the pathway: by sequence model

Pathway: molybdopterin biosynthesis (cofactor biosynthesis) in Bacillus cereus (strain ZK / E33L).
